MNXR177111: RXN-8194.c

Reaction: all-trans-beta-carotene = Bisdehydro-beta-carotene/ Tetradehydro-beta-carotene
Not balanced or not checked.
Compounds:
- all-trans-beta-carotene (MNXM1108250; chebi:17579), C40H56, charge 0, SMILES CC1=C(/C=C/C(C)=C/C=C/C(C)=C/C=C/C=C(C)/C=C/C=C(C)/C=C/C2=C(C)CCCC2(C)C)C(C)(C)CCC1
- Bisdehydro-beta-carotene/ Tetradehydro-beta-carotene (MNXM9944; chebi:178730), C40H52, charge 0, SMILES CC1=C(/C=C/C(C)=C/C=C/C(C)=C/C=C/C=C(C)/C=C/C=C(C)/C=C/C2=C(C)C=CCC2(C)C)C(C)(C)CC=C1

The same reaction in each source database:
- ModelSEED rxn24677 (RXN-8194.c): beta-Carotene = 4 H+ + 3,4,3',4'-tetradehydro-beta,beta-carotene
